fructan degradation

Organisms with evidence: Avena sativa, Phleum pratense, Triticum aestivum
Source: PlantCyc 17.0

Identifier: PWY-862
Pathway class: Polysaccharide Degradation; Glycan Pathways
Expected taxonomic range: Embryophyta
References: PMID 12586886, 21317211

Summary:
Fructans are soluble linear or branched polymers of fructose that have β-2,1- or β-2,6-linkage. They are among the few abundant storage carbohydrates in plants and are accumulated in roots, tubers, bulbs, stems, leaves, and seeds. In addition to their function as storage carbohydrates, fructans may have functions involved in drought and cold tolerance. Fructans are mobilized (or degraded) to fructose in the vacuole where they were initially accumulated. In plants, the degradation of fructans is catalyzed by fructan 1-exohydrolase which hydrolyzes the β-2,1-linkages and /or fructan 6-exohydrolase which hydrolyzes the β-2,6-linkages. The released fructose re-enters cell metabolism in the cytosol. Defoliation of grasses by grazing, mowing and cutting requires that they rejuvenate and regrow for survival. This kind of regrowth is a poorly understood phenomenon; temperate grasses which accumulate fructans, when defoliated induce the activity of fructan exohydrolases. This enzyme degrades fructans to provide the carbon source for regrowth [PMID 21317211]

Reactions in order:
1. a levan + H2O => D-fructofuranose + sucrose (EC 3.2.1)
   enzyme: fructan 6 dehydrolase [Phleum pratense], encoded by 6-FEH1; evidence: PMID 21317211. Note: A cDNA clone was isolated from Phleum pratense (timothy) and recombinantly expressed in Pichia pastoris. The enzyme degrades levans with a high degree of polymerization and shared identity with fructan 6-dehydrolases. The substrate specificity differed from other fructan dehydrolases, this enzyme shows a preference for β-2,6)-linked fructans with high DP.
2. 6G,6-kestotetraose + H2O => 6G-kestotriose + D-fructose (EC 3.2.1)
   enzyme: fructan 6-exohydrolase [Avena sativa], gene not recorded; located in vacuole. Note: Fructan 6-exohydrolase hydrolyzes the beta (2,6)-linkage and removes fructose from the end of fructans. The purified enzyme from oat hydrolyzes both beta (2,6)- and beta (2,1)-linkages, but preferentially hydrolyzes beta (2,6)-linkages. Sucrose is not hydrolyzed by the enzyme.
3. 1-kestotriose + H2O => D-fructofuranose + sucrose (EC 3.2.1.153)
   enzyme: fructan 1-exohydrolase [Triticum aestivum], encoded by G-1601; inhibited by sucrose; located in vacuole; evidence: PMID 12586886. Note: Wheat stem accumulates fructans during stem growth and athesis, and degrades fructans during the grain filling stages. There are two isoforms of fructan 1-exohydrolase purified from wheat stem. Both fructan 1-exohydolases hydrolyze the beta (2,1)-linkage and removes fructose from the end of fructans. The proteins are highly likely to be glycosylated. Co-expression of sucrose:sucrose 1-fructosyltransferase and fructan 1-exohydrolase has been observed in developing wheat stem. High basal level of fructan 1-exohydrolase is present during the whole period of fructan biosynthesis. It has been suggested that in addition to its role in fructan degradation, fructan 1-hydrolase is also involved in fructan synthesis where it acts as a beta (2,1) -trimmer to limit the accumulation of inulin -type fructan in wheat.

Genes (2): 6-FEH1, G-1601
